Organism: Homo sapiens
Source: DisGeNet, disease

Members (4):
- MME, NLRC4, NLRP3, PLCG2

Category: Muckle-Wells Syndrome